MNXR158452: 7Alpha-Hydroxycholest-4-En-3-One 12Alpha-Hydroxylase

Reaction: (25R)-7alpha,26-dihydroxycholest-4-en-3-one (MNXM1103706) + H(+) (MNXM1) + O2 (MNXM735438) + NADPH (MNXM738702) = NADP(+) (MNXM5) + 7Alpha,12Alpha,26-Trihydroxycholest-4-En-3-One (MNXM744559) + H2O (WATER)
Mass and charge balanced.
Compounds:
- (25R)-7alpha,26-dihydroxycholest-4-en-3-one (MNXM1103706; chebi:87476), C27H44O3, charge 0, SMILES C[C@@H](CO)CCC[C@@H](C)[C@H]1CC[C@H]2[C@@H]3[C@H](O)CC4=CC(=O)CC[C@]4(C)[C@H]3CC[C@]12C
- H(+) (MNXM1; mnx:PROTON), H, charge 1, SMILES [H+]
- O2 (MNXM735438; chebi:15379), O2, charge 0, SMILES O=O
- NADPH (MNXM738702; chebi:57783), C21H26N7O17P3, charge -4, SMILES NC(=O)C1=CN([C@@H]2O[C@H](COP(=O)([O-])OP(=O)([O-])OC[C@H]3O[C@@H](N4C=NC5=C4N=CN=C5N)[C@H](OP(=O)([O-])[O-])[C@@H]3O)[C@@H](O)[C@H]2O)C=CC1
- NADP(+) (MNXM5; chebi:58349), C21H25N7O17P3, charge -3, SMILES NC(=O)C1=CC=C[N+]([C@@H]2O[C@H](COP(=O)([O-])OP(=O)([O-])OC[C@H]3O[C@@H](N4C=NC5=C4N=CN=C5N)[C@H](OP(=O)([O-])[O-])[C@@H]3O)[C@@H](O)[C@H]2O)=C1
- 7Alpha,12Alpha,26-Trihydroxycholest-4-En-3-One (MNXM744559; biggM:M00977), C27H44O4, charge 0, SMILES CC(CO)CCC[C@@H](C)C1CCC2C3C(C[C@H](O)[C@@]21C)[C@@]1(C)CCC(=O)C=C1C[C@H]3O
- H2O (WATER; mnx:WATER), H2O, charge 0, SMILES [H]O[H]

The same reaction in each source database:
- BiGG HMR_1767 (7Alpha-Hydroxycholest-4-En-3-One 12Alpha-Hydroxylase): H2O H2O + Nicotinamide adenine dinucleotide phosphate + 7Alpha,12Alpha,26-Trihydroxycholest-4-En-3-One = H+ + Nicotinamide adenine dinucleotide phosphate - reduced + O2 O2 + 7Alpha,26-Dihydroxycholest-4-En-3-One
- VMH HMR_1767: O2 + h + Nicotinamide adenine dinucleotide phosphate - reduced + 7Alpha,26-Dihydroxycholest-4-En-3-One => Water + Nicotinamide adenine dinucleotide phosphate + 7Alpha,12Alpha,26-Trihydroxycholest-4-En-3-One
